Enzymes involved in the glycerophosphocholine metabolic pathway, and control of glycerophosphocholine metabolism by oncogenic signaling pathways
Focus on the glycerophosphocholine pathway in choline phospholipid metabolism of cancer. Kanchan Sonkar, et al. NMR Biomed. ;32(10):e4112-e4112. PMC6803034, Figure 2:

Enzymes involved in the glycerophosphocholine metabolic pathway, and control of glycerophosphocholine metabolism by oncogenic signaling pathways. Enzymes are shown in green ovals, metabolites in blue boxes, and signaling pathways in red boxes. (Abbreviations: CDP, cytidine diphosphate; cPLA2, cytoplasmic phosphatidylcholine-specific phospholipase A2; ERK, extracellular signal regulated kinase; GDPD, glycerophosphodiester phosphodiesterase; GPC, glycerophosphocholine; Lyso-PLA1, lyso-phospholipase A1; PKC, Protein kinase C; RALGDS, RAL GTPase guanine nucleotide dissociation stimulator).

Text mining of the figure suggests these Mus musculus genes: Gdpd5, pc, pk, ras, Ralgds
